KIF21A: pathway-derived functional interactions
Reactome functional interaction network. Organism: Homo sapiens.

KIF21A is acted on by [expression control] SP1, TFAP2A.